EC 5.4.3.6: tyrosine 2,3-aminomutase

Other names: tyrosine alpha,beta-mutase
Class: Isomerases (EC 5.-.-.-) > Intramolecular transferases (EC 5.4.-.-) > Transferring amino groups (EC 5.4.3.-)
Reaction catalysed:
- L-tyrosine = 3-amino-3-(4-hydroxyphenyl)propanoate
Rhea reactions: L-tyrosine = 3-amino-3-(4-hydroxyphenyl)propanoate (RHEA:15781)

Swiss-Prot proteins (5 in 5 organisms):
- Chondromyces crocatus: cmdF (Q0VZ68)
- Cupriavidus metallidurans (strain ATCC 43123 / DSM 2839 / NBRC 102507 / CH34) (Ralstonia metallidurans): Rmet_0231 (Q1LRV9)
- Myxococcus fulvus: tam (B8ZV93)
- Myxococcus sp. (strain Mx-B0): tam (B8ZV94)
- Streptomyces globisporus: Q8GMG0
